Neuroinflammation leads to Decrease of neuronal network function
Key event relationship 2500, AOP-Wiki
Upstream event: Neuroinflammation
Downstream event: Decrease of neuronal network function

Part of:
- A cholesterol/glucose dysmetabolism initiated Tau-driven AOP toward memory loss (AO) in sporadic Alzheimer's Disease with plausible MIE's plug-ins for environmental neurotoxicants (AOP 429)
- Increase in reactive oxygen species (ROS) leading to human amyotrophic lateral sclerosis (ALS) (AOP 636)